L-valine biosynthesis in Aromatoleum aromaticum (strain DSM 19018 / LMG 30748 / EbN1) (Azoarcus sp. (strain EbN1))

Class: Amino-acid biosynthesis

Sub-pathway: L-valine from pyruvate
Step 2 of 4: Ketol-acid reductoisomerase (NADP(+)), gene ilvC (AZOSEA40450), UniProt Q5NXP4, EC 1.1.1.86
  (2R)-2,3-dihydroxy-3-methylbutanoate + NADP(+) = (2S)-2-acetolactate + NADPH + H(+) [RHEA:22068]
  (2R,3R)-2,3-dihydroxy-3-methylpentanoate + NADP(+) = (S)-2-ethyl-2-hydroxy-3-oxobutanoate + NADPH + H(+) [RHEA:13493]
  Cofactors: Mg(2+)
  Evidence for the pathway: by sequence model
Step 3 of 4: Dihydroxy-acid dehydratase 1, gene ilvD1 (AZOSEA02430), UniProt Q5P8J4, EC 4.2.1.9
  (2R)-2,3-dihydroxy-3-methylbutanoate => 3-methyl-2-oxobutanoate + H2O [RHEA:24809]
  (2R,3R)-2,3-dihydroxy-3-methylpentanoate => (S)-3-methyl-2-oxopentanoate + H2O [RHEA:27694]
  Cofactors: [2Fe-2S] cluster, Mg(2+)
  Function: Functions in the biosynthesis of branched-chain amino acids. Catalyzes the dehydration of (2R,3R)-2,3-dihydroxy-3-methylpentanoate (2,3-dihydroxy-3-methylvalerate) into 2-oxo-3-methylpentanoate (2-oxo-3-methylvalerate) and of (2R)-2,3-dihydroxy-3-methylbutanoate (2,3-dihydroxyisovalerate) into 2-oxo-3-methylbutanoate (2-oxoisovalerate), the penultimate precursor to L-isoleucine and L-valine, respectively.
  Evidence for the pathway: by sequence model
Step 3 of 4: Dihydroxy-acid dehydratase 2, gene ilvD2 (AZOSEA09850), UniProt Q5P6F1, EC 4.2.1.9
  (2R)-2,3-dihydroxy-3-methylbutanoate => 3-methyl-2-oxobutanoate + H2O [RHEA:24809]
  (2R,3R)-2,3-dihydroxy-3-methylpentanoate => (S)-3-methyl-2-oxopentanoate + H2O [RHEA:27694]
  Cofactors: [2Fe-2S] cluster, Mg(2+)
  Function: Functions in the biosynthesis of branched-chain amino acids. Catalyzes the dehydration of (2R,3R)-2,3-dihydroxy-3-methylpentanoate (2,3-dihydroxy-3-methylvalerate) into 2-oxo-3-methylpentanoate (2-oxo-3-methylvalerate) and of (2R)-2,3-dihydroxy-3-methylbutanoate (2,3-dihydroxyisovalerate) into 2-oxo-3-methylbutanoate (2-oxoisovalerate), the penultimate precursor to L-isoleucine and L-valine, respectively.
  Evidence for the pathway: by sequence model
Step 3 of 4: Dihydroxy-acid dehydratase 3, gene ilvD3 (AZOSEA38680), UniProt Q5NY71, EC 4.2.1.9
  (2R)-2,3-dihydroxy-3-methylbutanoate => 3-methyl-2-oxobutanoate + H2O [RHEA:24809]
  (2R,3R)-2,3-dihydroxy-3-methylpentanoate => (S)-3-methyl-2-oxopentanoate + H2O [RHEA:27694]
  Cofactors: [2Fe-2S] cluster, Mg(2+)
  Evidence for the pathway: by sequence model
